# XTH31, xyloglucan endotransglucosylase/hydrolase (Arabidopsis thaliana)

Lipid-related gene in the LIPID MAPS Proteome Database (LMP011067). Gene ID 823634. UniProt P93046.

Synonyms: ATXTR8; XTH31; XTR8; xyloglucan endo-transglycosylase-related 8; XYLOGLUCAN ENDOTRANSGLUCOSYLASE/HYDROLASE 31
EC Number: 2.4.1.207
Summary: xyloglucan endo-transglycosylase
GO function: xyloglucan-specific endo-beta-1,4-glucanase activity (IDA); xyloglucan:xyloglucosyl transferase activity (IEA)
GO process: cell wall macromolecule catabolic process (IMP); cell wall organization (IEA); cellular glucan metabolic process (IEA)
GO component: apoplast (IEA); cell wall (IEA)
Domains: Concanavalin A-like lectin/glucanase domain; Glycoside hydrolase, family 16; Xyloglucan endo-transglycosylase, C-terminal; Xyloglucan endotransglucosylase/hydrolase